Other in an organism that the file does not name
Subsystem of OptFlux repository model iMG746, a genome-scale metabolic model of an organism that the file does not name. It holds 34 reactions and 52 genes.

1. acetolactate decarboxylase (ACLDC), EC 4.1.1.5
   S-2-Acetolactate + H -> R-Acetoin + CO2  (cytoplasm)
   Genes: Mbar_A2915 or Mbar_A2916

2. 6 aminohexanoate dimer hydrolase (AHXDH), EC 3.5.1.46
   N-6-Aminohexanoyl-6-aminohexanoate + H2O -> 2 6-Aminohexanoate  (cytoplasm)
   Genes: Mbar_A1202

3. ATP maintenance requirement (ATPM), EC 3.6.1.15, 3.6.1.3, 3.6.1.5
   ATP + H2O -> ADP + H + Phosphate  (cytoplasm)

4. atrazine chlorohydrolase (ATRZCH), EC 3.8.1.8
   Atrazine + H2O -> Chloride + H + Hydroxyatrazine  (cytoplasm)
   Genes: Mbar_A3252

5. 4 carboxymuconolactone decarboxylase (CMLDC), EC 4.1.1.44
   2-Carboxy-2-5-dihydro-5-oxofuran-2-acetate + H -> 5-Oxo-4-5-dihydrofuran-2-acetate + CO2  (cytoplasm)
   Genes: Mbar_A0700 or Mbar_A1720 or Mbar_A3671

6. dihydropyrimidinase 5 6 dihydrouracil (DHPM1), EC 3.5.2.2
   5-6-dihydrouracil + H2O -> N-Carbamoyl-beta-alanine + H  (cytoplasm)
   Genes: Mbar_A0141 or Mbar_A1067 or Mbar_A1068 or Mbar_A2490 or Mbar_A2491

7. dihydropyrimidinase dihydrothymine (DHPM2), EC 3.5.2.2
   5-6-Dihydrothymine + H2O -> 3-Ureidoisobutyrate + H  (cytoplasm)
   Genes: Mbar_A0141 or Mbar_A1067 or Mbar_A1068 or Mbar_A2490 or Mbar_A2491

8. beta-ureidopropionase (D-3-amino-isobutanoate forming) (BUP2)
   3-Ureidoisobutyrate + H2O + 2 H -> CO2 + Ammonium + D-3-Amino-isobutanoate  (cytoplasm)
   Genes: Mbar_A2044

9. F420H2 oxidase (F4H2O)
   2 coenzyme-ferredoxin-420-2-reduced + O2 -> 2 coenzyme-ferredoxin-420-2-oxidized + 2 H2O + 2 H  (cytoplasm)
   Genes: Mbar_A2179 or Mbar_A3353

10. Sulfite reductase (SULR2)
   3 coenzyme-ferredoxin-420-2-reduced + Sulfite <-> 3 coenzyme-ferredoxin-420-2-oxidized + 3 H2O + Hydrogen-sulfide + H  (cytoplasm)
   Genes: Mbar_A1597 or Mbar_A2618

11. O-succinylhomoserine lyase (L-cysteine)  2 (SHSL2r), EC 2.5.1.-, 2.5.1.48
   Hydrogen-sulfide + O-Succinyl-L-homoserine <-> H + L-Homocysteine + Succinate  (cytoplasm)
   Genes: Mbar_A2427

12. HCO3 equilibration reaction (HCO3E), EC 4.2.1.1
   CO2 + H2O <-> H + Bicarbonate  (cytoplasm)
   Genes: Mbar_A3020

13. nitrogenase (NIT_n1p4)
   32 ATP + 8 ferredoxin-reduced-24Fe-4S + 32 H2O + nitrogen -> 32 ADP + 8 ferredoxin-oxidized-24Fe-4S + H2 + 22 H + 2 Ammonium + 32 Phosphate  (cytoplasm)
   Genes: (Mbar_A1551 and Mbar_A1552 and Mbar_A1553) or (Mbar_A2276 and Mbar_A2277 and Mbar_A2278 and Mbar_A2281) or (Mbar_A0167 and Mbar_A0168 and Mbar_A0171)

14. polyphosphate kinase (PPK2)
   ATP + Diphosphate -> ADP + Inorganic-triphosphate  (cytoplasm)
   Genes: Mbar_A1195

15. phosphoribosylpyrophosphate phosphatase (PRPPP), EC 3.6.1
   H2O + 5-Phospho-alpha-D-ribose-1-diphosphate -> H + Phosphate + D-Ribose-1-5-bisphosphate  (cytoplasm)
   Genes: Mbar_A2100

16. ribose 1 5 bisphosphate isomerase (RBPI), EC 5.3.1.29
   D-Ribose-1-5-bisphosphate -> D-Ribulose-1-5-bisphosphate  (cytoplasm)
   Genes: Mbar_A2100

17. superoxide dismutase (SPODM), EC 1.15.1.1
   2 H + 2 Superoxide-anion -> Hydrogen-peroxide + O2  (cytoplasm)
   Genes: Mbar_A2345 or Mbar_A3589

18. catalase (CAT), EC 1.11.1.21, 1.11.1.6
   2 Hydrogen-peroxide -> 2 H2O + O2  (cytoplasm)
   Genes: Mbar_A0814

19. Nicotinamide ribonucleotide phosphohydrolase (NMNHYD), EC 3.1.3.-, 3.1.3.5
   H2O + NMN <-> Phosphate + N-Ribosylnicotinamide  (cytoplasm)
   Genes: Mbar_A1192

20. L-aspartate:NADP+ oxidoreductase (deaminating) (ASPO2y), EC 1.4.1.21
   L-Aspartate + Nicotinamide-adenine-dinucleotide-phosphate -> H + Iminoaspartate + Nicotinamide-adenine-dinucleotide-phosphate--reduced  (cytoplasm)
   Genes: Mbar_A1866

21. adenosylcobyric acid:(R)-1-aminopropan-2-ol ligase (ADP-forming) (ADCPS1), EC 6.3.1.10
   adenosyl-cobyric-acid + 1-Aminopropan-2-ol + ATP <-> Adenosyl-cobinamide + ADP + H + Phosphate  (cytoplasm)
   Genes: Mbar_A3454

22. 1D-myo-inositol-3-phosphate lyase (isomerizing) (MI3PS), EC 5.5.1.4
   D-Glucose-6-phosphate <-> 1D-myo-Inositol 3-phosphate  (cytoplasm)
   Genes: Mbar_A1040

23. Asparaginyl-tRNA synthetase 2 (correction pathway part 1) (ASNTRS2-1)
   L-Aspartate + ATP + tRNA asparagine acceptor -> AMP + Diphosphate + tRNA asparagine acceptor (aspartate)  (cytoplasm)
   Genes: Mbar_A3173

24. Asparaginyl-tRNA synthetase 2 (correction pathway part 2) (ASNTRS2-2)
   ATP + L-Glutamine + H2O + tRNA asparagine acceptor (aspartate) -> ADP + L-Glutamate + H + Phosphate + tRNA asparagine acceptor (asparagine)  (cytoplasm)
   Genes: Mbar_A0882 and Mbar_A0883 and Mbar_A0884

25. N-Succinyl-L-2,6-diaminoheptanedioate:2-oxoglutarate (SDPTA), EC 2.6.1.17
   2-Oxoglutarate + N-Succinyl-LL-2,6-diaminoheptanedioate <-> L-Glutamate + N-Succinyl-2-L-amino-6-oxoheptanedioate  (cytoplasm)
   Genes: Mbar_A0871

26. dihydrolipoylprotein:NAD+ oxidoreductase (GCC)
   Nicotinamide-adenine-dinucleotide + Dihydrolipolprotein -> H + Nicotinamide-adenine-dinucleotide--reduced + Lipoylprotein  (cytoplasm)
   Genes: Mbar_A2696

27. glyoxylate oxioreductase (GLXO1)
   H2O + Nicotinamide-adenine-dinucleotide + Glyoxylate <-> 2 H + Nicotinamide-adenine-dinucleotide--reduced + Oxalate  (cytoplasm)
   Genes: Mbar_A2387

28. oxalate decarboxylase (OXADC), EC 4.1.1.2
   H + Oxalate -> CO2 + Formate  (cytoplasm)
   Genes: Mbar_A1827

29. Deoxyribokinase (DRBK), EC 2.7.1.15
   ATP + Deoxyribose -> ADP + H + 2-Deoxy-D-ribose 5-phosphate  (cytoplasm)
   Genes: Mbar_A2903

30. Aminoacetaldehyde oxidation (ALDD31)
   H2O + Nicotinamide-adenine-dinucleotide + Aminoacetaldehyde -> Glycine + 2 H + Nicotinamide-adenine-dinucleotide--reduced  (cytoplasm)
   Genes: Mbar_A2387

31. L-Pyrrolysine synthesis 1 (PYRS-1)
   1-Pyrroline-5-carboxylate + S-Adenosyl-L-methionine -> S-Adenosyl-L-homocysteine + H + 1-Pyrroline-4-methyl-5-carboxylate  (cytoplasm)
   Genes: Mbar_A0838

32. L-Pyrrolysine synthesis 2 (PYRS-2)
   ATP + L-Lysine + 1-Pyrroline-4-methyl-5-carboxylate -> ADP + H + Phosphate + L-pyrrolysine  (cytoplasm)
   Genes: Mbar_A0837

33. pyrrolysyl-tRNA synthase (PYRTRS)
   ATP + tRNA-Ala + L-pyrrolysine -> AMP + Diphosphate + trna(pyr-L)  (cytoplasm)
   Genes: Mbar_A0839

34. 5-methyltetrahydropteroyltriglutamate methyltransferase (MHPGLUT2)
   S-Adenosyl-L-homocysteine + H + 5-Methyltetrahydropteroyltri-L-glutamate -> S-Adenosyl-L-methionine + Tetrahydropteroyltri-L-glutamate  (cytoplasm)
   Genes: Mbar_A1022 or Mbar_A1023